Relations of Homo sapiens TCEAL7 in Comparative Toxicogenomics Database, through Pathway Commons
Pathway Commons computed the links between genes from records about chemicals. Many just mean that two genes share a chemical or a treatment in the cited papers.

TCEAL7 has its expression controlled by NOG [PMID 27188386].
TCEAL7 is affected by Arsenic [PMID 32525701]; aflatoxin B1 [PMID 27153756]; arsenite(3-) [PMID 23974009]; bisphenol A [PMID 29275510]; butanal [PMID 26079696]; clorgyline [PMID 19691856]; cytarabine [PMID 21198554]; dorsomorphin [PMID 27188386]; methylmercury chloride [PMID 28001369]; nickel atom [PMID 25583101]; pentanal [PMID 26079696]; phenylmercury acetate [PMID 26272509, 27188386]; silicon dioxide [PMID 25895662]; temozolomide [PMID 31758290]; trichostatin A [PMID 27188386]; valproic acid [PMID 23179753, 24935251, 25979313, 26272509, 27188386, 28001369].